Lipoprotein biosynthesis (signal peptide cleavage) in Staphylococcus aureus (strain COL)

Class: Protein modification

Member: Lipoprotein signal peptidase, gene lspA (SACOL1208), UniProt Q5HGN6, EC 3.4.23.36
  Release of signal peptides from bacterial membrane prolipoproteins. Hydrolyzes -Xaa-Yaa-Zaa-|-(S,diacylglyceryl)Cys-, in which Xaa is hydrophobic (preferably Leu), and Yaa (Ala or Ser) and Zaa (Gly or Ala) have small, neutral side chains.
  Location: Cell membrane; Multi-pass membrane protein
  Function: This protein specifically catalyzes the removal of signal peptides from prolipoproteins.
  Evidence for the pathway: by sequence model
